TGDS (Homo sapiens): relations recorded in Recon X
Pathway Commons derived these pairs by rule from the database's reactions. Any PMIDs belong to those reactions, and may not test the pair.

TGDS controls consumption of dTDP-alpha-D-glucose(2-) [PMID 12477932].
TGDS controls production of dTDP-4-dehydro-6-deoxy-alpha-D-glucose(2-) [PMID 12477932].